TLR3 (PW123841)

Organism: Homo sapiens
Category: Signaling

Proteins
Toll-like receptor 9 (TLR9, Q9NR96)

Compounds and other labels in the diagram
1-Methylhistidine